MNXR201736: reaction in the MetaNetX namespace

Reaction: 2 acetyl-CoA + 6 malonyl-CoA + 5 H(+) = 6 CO2 + o-orsellinate depside + 8 CoA + H2O
Mass and charge balanced.
Compounds:
- acetyl-CoA (MNXM1104266; chebi:57288), C23H34N7O17P3S, charge -4, SMILES CC(=O)SCCNC(=O)CCNC(=O)[C@H](O)C(C)(C)COP(=O)([O-])OP(=O)([O-])OC[C@H]1O[C@@H](N2C=NC3=C2N=CN=C3N)[C@H](O)[C@@H]1OP(=O)([O-])[O-]
- malonyl-CoA (MNXM1106093; chebi:57384), C24H33N7O19P3S, charge -5, SMILES CC(C)(COP(=O)([O-])OP(=O)([O-])OC[C@H]1O[C@@H](N2C=NC3=C2N=CN=C3N)[C@H](O)[C@@H]1OP(=O)([O-])[O-])[C@@H](O)C(=O)NCCC(=O)NCCSC(=O)CC(=O)[O-]
- H(+) (MNXM1; mnx:PROTON), H, charge 1, SMILES [H+]
- CO2 (MNXM13; chebi:16526), CO2, charge 0, SMILES O=C=O
- o-orsellinate depside (MNXM4750; chebi:57548), C16H13O7, charge -1, SMILES CC1=C(C(=O)[O-])C(O)=CC(OC(=O)C2=C(C)C=C(O)C=C2O)=C1
- CoA (MNXM727276; chebi:57287), C21H32N7O16P3S, charge -4, SMILES CC(C)(COP(=O)([O-])OP(=O)([O-])OC[C@H]1O[C@@H](N2C=NC3=C2N=CN=C3N)[C@H](O)[C@@H]1OP(=O)([O-])[O-])[C@@H](O)C(=O)NCCC(=O)NCCS
- H2O (WATER; mnx:WATER), H2O, charge 0, SMILES [H]O[H]
EC numbers: 2.3.1.M105

The same reaction in each source database:
- MetaCyc RXN-22748: 2 acetyl-CoA + 6 malonyl-CoA + 5 H+ => lecanorate + 8 coenzyme A + 6 CO2 + H2O
- Rhea 72467: 6 malonyl-CoA + 2 acetyl-CoA + 5 H(+) = o-orsellinate depside + 6 CO2 + 8 CoA + H2O
